Reaction: L-alanine [side 1] + L-threonine [side 2] + Na(+) [side 1] = L-alanine [side 2] + L-threonine [side 1] + Na(+) [side 2]
Mass and charge balanced. Transport between compartments.
Compounds:
- L-alanine (MNXM1105732; chebi:57972), C3H7NO2, charge 0, SMILES C[C@H]([NH3+])C(=O)[O-]
- L-threonine (MNXM142; chebi:57926), C4H9NO3, charge 0, SMILES C[C@@H](O)[C@H]([NH3+])C(=O)[O-]
- Na(+) (MNXM27; chebi:29101), Na, charge 1, SMILES [Na+]

The same reaction in each source database:
- BiGG: L-Alanine [cytosol] + Sodium [cytosol] + L-Threonine [extracellular] = L-Threonine [cytosol] + L-Alanine [extracellular] + Sodium [extracellular]
- VMH: Sodium [extracellular] + L-alanine [extracellular] + L-threonine [cytosol] => Sodium [cytosol] + L-alanine [cytosol] + L-threonine [extracellular]

Names: L-alanine/L-threonine Na-dependent exchange (Ala-L in)

Source identifiers: BiGG ALATHRNaEx, VMH ALATHRNaEx
MetaNetX MNXR95700
